Z-Z:*+*-C2b+O0:C1b-C1b
KEGG reaction class RC01977 (atom-type changes at the reaction centre, the different atoms and the matched atoms)

Substrate-product pairs
  L-Selenocysteine / Se-Propenylselenocysteine Se-oxide

Reactions
  L-Selenocysteine <=> Se-Propenylselenocysteine Se-oxide (R04934)
